3-buten-2-one
Bos taurus, Comparative Toxicogenomics Database, MeSH C057920

3-buten-2-one affects the metabolism of protein:
- ALB (PMID 16300370)
